An enzyme

Reaction
* (-)-ephedrine + NAD+ = (R)-2-methylimino-1-phenylpropan-1-ol + NADH + H+

Reactions in KEGG
* Ephedrine + NAD+ <=> (R)-2-Methylimino-1-phenylpropan-1-ol + NADH + H+ (R03614)

Substrates
* (-)-ephedrine; NAD+

Products
* (R)-2-methylimino-1-phenylpropan-1-ol; NADH; H+

Pathways
* Biosynthesis of various alkaloids (map00996)
* Metabolic pathways (map01100)
* Biosynthesis of secondary metabolites (map01110)

The enzyme described above: ephedrine dehydrogenase
EC 1.5.1.18
Class: Oxidoreductases > Acting on the CH-NH group of donors > With NAD+ or NADP+ as acceptor
Systematic name: (-)-ephedrine:NAD+ 2-oxidoreductase

Comment
* The product immediately hydrolyses to methylamine and 1-hydroxy-1-phenylpropan-2-one. Acts on a number of related compounds including (-)-sympatol, (+)-pseudoephedrine and (+)-norephedrine.

History
* EC 1.5.1.18 created 1984

References
* Klamann E and Lingens F. Degradation of (-)-ephedrine by Pseudomonas putida. Detection of (-)-ephedrine: NAD+-oxidoreductase from Arthrobacter globiformis. Z Naturforsch [C] 35:80-7 (1980) PMID:7405363
